MNXR155255: CDP-choline: diacylglycerol choline phosphotransferase (16:1(9Z)/18:1(9Z))

Reaction: 1,2-Diacyl-sn-glycerol(16:1(9Z)/18:1(9Z)) + CDP-choline = Phosphatidylcholine(16:1(9Z)/18:1(9Z)) + CMP
Not balanced or not checked.
Compounds:
- 1,2-Diacyl-sn-glycerol(16:1(9Z)/18:1(9Z)) (MNXM1091524; biggM:12dgr1619Z1819Z)
- CDP-choline (MNXM1103046; chebi:58779), C14H25N4O11P2, charge -1, SMILES C[N+](C)(C)CCOP(=O)([O-])OP(=O)([O-])OC[C@H]1O[C@@H](N2C=CC(N)=NC2=O)[C@H](O)[C@@H]1O
- Phosphatidylcholine(16:1(9Z)/18:1(9Z)) (MNXM1093736; biggM:pc1619Z1819Z)
- CMP (MNXM1103302; chebi:60377), C9H12N3O8P, charge -2, SMILES NC1=NC(=O)N([C@@H]2O[C@H](COP(=O)([O-])[O-])[C@@H](O)[C@H]2O)C=C1

The same reaction in each source database:
- BiGG CHOPT_HDE_OLE_c (CDP-choline: diacylglycerol choline phosphotransferase (16:1(9Z)/18:1(9Z))): CMP C9H12N3O8P + H+ + Phosphatidylcholine(16:1(9Z)/18:1(9Z)) = CDPcholine C14H25N4O11P2 + 1,2-Diacyl-sn-glycerol(16:1(9Z)/18:1(9Z))
